RSA1 (SGD:S000006114)
Organism: Saccharomyces cerevisiae S288C
Type: Gene Ontology causal activity model

Annotated activities:
- RNY1 acts occurs in fungal-type cell wall [PMID 40294649]
- RSA1 acts in box C/D snoRNP assembly [PMID 25170085]
- RSA1 acts in ribosomal large subunit assembly [PMID 10567587]
- RSA1 has ribosome binding; part of ribophagy [PMID 40294649]
Other statements:
- RSA1 (located in nucleoplasm) [PMID 10567587]